Target: LAMA2
Organism: Homo sapiens
Identifier: P24043
Protein name: Laminin subunit alpha-2

Regulation collected from pathway and interaction resources:
1. DAG1 (Dystroglycan 1) acts on LAMA2 [Baccin2019, HPRD, SPIKE; PMID 7925941, 16709410]
2. FOXM1 (Forkhead box protein M1) acts on LAMA2 [SPIKE; PMID 15817462]
3. Signalling regulators without a cited paper, each activates LAMA2: CASP3, CASP7, EGF, EGFR, PRKCA [Wang]
4. AR (Androgen receptor) regulates transcription of LAMA2 [HTRIdb; PMID 20610535]
5. E2F4 (Transcription factor E2F4) regulates transcription of LAMA2 [HTRIdb; PMID 17531812]
6. FOXP3 (Forkhead box protein P3) regulates transcription of LAMA2 [HTRIdb; PMID 20554955]
7. Transcription factors without a cited paper, each regulates transcription of LAMA2: FOXM1 [TFe, DoRothEA confidence A]
8. Binding partners, no direction known: LAMA2 [HINT, NetPath; PMID 25962468, 7721947]; LAMB1 [NetPath, Wang; PMID 7721947]; LAMB2 [NetPath, Wang; PMID 7721947]; LAMC1 [NetPath, Wang; PMID 7721947]

Intercellular roles and location: adhesion, cell surface ligand, ecm, extracellular, ligand, matrix adhesion, secreted
NetPath pathways: Alpha6 Beta4 Integrin